Reaction: ATP + Biotin + Apo-[acetyl-CoA:carbon-dioxide ligase (ADP-forming)] <-> Diphosphate + AMP + [Acetyl-CoA:carbon-dioxide ligase (ADP-forming)] (SABIO-RK)
KEGG Reaction: R04562
MetaNetX Reaction: MNXR173046

Homo sapiens: biotin---[acetyl-CoA-carboxylase] ligase (EC 6.3.4.15), accB (P0ABD8), HLCS (P50747). Source: Relationship between kinetic properties of mutant enzyme and biochemical and clinical responsiveness to biotin in holocarboxylase synthetase deficiency (PMID 10590022).
  - Biotin + ATP + Apo-[acetyl-CoA:carbon-dioxide ligase (ADP-forming)] => Diphosphate + AMP + [Acetyl-CoA:carbon-dioxide ligase (ADP-forming)]; rate law Michaelis-Menten; recombinant; pH 8, 30 °C; concentration(Apo-[acetyl-CoA:carbon-dioxide ligase (ADP-forming)]) 0.0001 M, Km(Biotin) 2.44e-07 M, concentration(Biotin) 0 to 1.5e-06 M, concentration(ATP) 0.003 M, Vmax 2.398e-09 mol s^-1 g^-1
  - Apo-[acetyl-CoA:carbon-dioxide ligase (ADP-forming)] + Biotin + ATP => Diphosphate + AMP + [Acetyl-CoA:carbon-dioxide ligase (ADP-forming)]
Homo sapiens: biotin---[acetyl-CoA-carboxylase] ligase (EC 6.3.4.15), HLCS (P50747), accB (P0ABD8). Source: Relationship between kinetic properties of mutant enzyme and biochemical and clinical responsiveness to biotin in holocarboxylase synthetase deficiency (PMID 10590022).
  - ATP + Apo-[acetyl-CoA:carbon-dioxide ligase (ADP-forming)] + Biotin => [Acetyl-CoA:carbon-dioxide ligase (ADP-forming)] + Diphosphate + AMP
  - Biotin + ATP + Apo-[acetyl-CoA:carbon-dioxide ligase (ADP-forming)] => Diphosphate + [Acetyl-CoA:carbon-dioxide ligase (ADP-forming)] + AMP
  values for wildtype, pH 8.0, 30.0 °C: Km(Biotin) 2.44e-07 M
  values for mutant G581S, pH 8.0, 30.0 °C: Km(Biotin) 9.92e-06 M
  values for mutant delThr610, pH 8.0, 30.0 °C: Km(Biotin) 6.49e-07 M
  values for mutant R183P, pH 8.0, 30.0 °C: Km(Biotin) 1.29e-07 M
  values for mutant L216R, pH 8.0, 30.0 °C: Km(Biotin) 3.15e-07 M
  values for mutant L237P, pH 8.0, 30.0 °C: Km(Biotin) 8.95e-08 M
  values for mutant V333E, pH 8.0, 30.0 °C: Km(Biotin) 3.47e-07 M
  values for mutant V363D, pH 8.0, 30.0 °C: Km(Biotin) 2.4e-07 M